pyrimidine ribonucleotides de novo biosynthesis

Organism: Homo sapiens
Source: HumanCyc (Pathway Commons 12) PWY0-162

Steps in order:

Reaction 1: 2 ATP + L-glutamine + bicarbonate + H2O → L-glutamate + 2 ADP + carbamoyl-phosphate + phosphate + 2 H+
Reaction: bicarbonate + 2 ATP + gln + H2O → carbamoyl-phosphate + glt + 2 ADP + 2 H+ + phosphate
Compartment: cytosol
Enzyme or catalyst: CAD protein (EC 6.3.5.5)
Where:
  CAD protein (as a complex) = complex of 6 CAD protein
PMID: 19472
Leads to: step 2

Reaction 2: L-aspartate + carbamoyl-phosphate → N-carbamoyl-L-aspartate + phosphate + H+
Reaction: carbamoyl-phosphate + asp → N-carbamoyl-L-aspartate + H+ + phosphate
Compartment: cytosol
Enzyme or catalyst: CAD protein (EC 2.1.3.2)
Where:
  N-carbamoyl-L-aspartate = N-carbamoyl-L-aspartic acid
PMID: 19472
Leads to: step 3

Reaction 3: N-carbamoyl-L-aspartate + H+ → (S)-dihydroorotate + H2O
Reaction: N-carbamoyl-L-aspartate + H+ → H2O + (S)-dihydroorotate
Compartment: cytosol
Enzyme or catalyst: CAD protein (EC 3.5.2.3)
PMID: 7628474
Leads to: step 4

Reaction 4: (S)-dihydroorotate + an ubiquinone → orotate + an ubiquinol
Reaction: UQ + (S)-dihydroorotate [cytosol] → UQH2 + orotate [cytosol]
EC 1.3.5.2
Where:
  UQ = ubiquinones
  UQH2 = ubiquinol
Leads to: step 5

Reaction 5: 5-phospho-alpha-D-ribose 1-diphosphate + orotate → orotidine-5'-phosphate + diphosphate
Reaction: 5-phospho-alpha-D-ribose 1-diphosphate + orotate → diphosphate + orotidine-5'-phosphate
Compartment: cytosol
Enzyme or catalyst: Orotidine 5'-phosphate decarboxylase (UMPS) (EC 2.4.2.10)
Leads to: step 6

Reaction 6: orotidine-5'-phosphate + H+ → CO2 + uridine-5'-phosphate
Reaction: H+ + orotidine-5'-phosphate → CO2 + UMP
Compartment: cytosol
Enzyme or catalyst: Orotidine 5'-phosphate decarboxylase (UMPS) (EC 4.1.1.23)
Bifunctional uridine monophosphate (UMP) synthetase; orotate phosphoribosyltransferase and orotidine monophosphate decarboxylase activities; required for de novo pyrimidine biosynthesis (PMID 11125071)
PMID: 6574608, 2767686, 3279416, 6893554, 9042911
Leads to: step 7

Reaction 7: ATP + uridine-5'-phosphate → ADP + UDP
Reaction: ATP + UMP → ADP + UDP
Compartment: cytosol
EC 2.7.4.22
Leads to: step 8, step 11

Reaction 8: UDP + ATP → UTP + ADP
Reaction: ATP + UDP → ADP + UTP
Compartment: cytosol
Enzyme or catalyst: Nucleoside diphosphate kinase homolog 5 (NME5) | nucleoside diphosphate kinase | NDK (NME4) [mitochondrion] | NDK B (NME2) | NDK (NME2P1) | NDK 3 (NME3) | NDK 7 (NME7) | NDK 6 (NME6) (EC 2.7.4.6)
Where:
  nucleoside diphosphate kinase = complex of 3 NDK A (NME1), 3 NDK B (NME2)
PMID: 9924799
Leads to: step 12, step 9, step 10

Reaction 9: UTP + 2 H2O → uridine-5'-phosphate + 2 phosphate + 2 H+
Reaction: 2 H2O + UTP → 2 H+ + 2 phosphate + UMP
Compartment: cytosol
Enzyme or catalyst: SCAN-1 (CANT1) (EC 3.6.1.5)
Leads to: step 7

Reaction 10: UTP + H2O → UDP + phosphate + H+
Reaction: H2O + UTP → H+ + phosphate + UDP
Compartment: cytosol
EC 3.6.1.15
Leads to: step 8

Reaction 11: UDP + H2O → uridine-5'-phosphate + phosphate + H+
Reaction: H2O + UDP → H+ + phosphate + UMP
Compartment: cytosol
EC 3.6.1.6
Leads to: step 7

Reaction 12: ATP + UTP + L-glutamine + H2O → ADP + CTP + L-glutamate + phosphate + 2 H+
Reaction: ATP + H2O + UTP + gln → CTP + glt + ADP + 2 H+ + phosphate
Compartment: cytosol
Enzyme or catalyst: CTP synthase II (CTPS2) | CTP synthase 1 (CTPS1) (EC 6.3.4.2)
PMID: 10899599, 16179339
Leads to: step 13, step 14, step 15

Reaction 13: CDP + ATP ↔ CTP + ADP
Reaction: CDP + ATP <=> CTP + ADP
Compartment: cytosol
Enzyme or catalyst: Nucleoside diphosphate kinase homolog 5 (NME5) | NDK (NME4) [mitochondrion] | NDK 3 (NME3) | NDK 6 (NME6) | nucleoside diphosphate kinase | NDK 7 (NME7) | NDK B (NME2) | NDK (NME2P1) (EC 2.7.4.6)
PMID: 9924799
Leads to: step 16

Reaction 14: CTP + 2 H2O → CMP + 2 phosphate + 2 H+
Reaction: CTP + 2 H2O → CMP + 2 H+ + 2 phosphate
Compartment: cytosol
Enzyme or catalyst: SCAN-1 (CANT1) (EC 3.6.1.5)
Leads to: step 17

Reaction 15: CTP + H2O → CDP + phosphate + H+
Reaction: CTP + H2O → CDP + H+ + phosphate
Compartment: cytosol
EC 3.6.1.15
Leads to: step 16

Reaction 16: CDP + H2O → CMP + phosphate + H+
Reaction: CDP + H2O → CMP + H+ + phosphate
Compartment: cytosol
EC 3.6.1.6
Leads to: step 17

Reaction 17: CMP + ATP → ADP + CDP
Reaction: ATP + CMP → CDP + ADP
Compartment: cytosol
Enzyme or catalyst: UMP/CMP kinase (CMPK1) [cytoplasm] | UMP-CMP kinase 2, mitochondrial (CMPK2) (EC 2.7.4.14)
PMID: 11912132
Leads to: step 16

Participating genes (15): CAD, CANT1, CMPK1, CMPK2, CTPS1, CTPS2, NME1, NME2, NME2P1, NME3, NME4, NME5, NME6, NME7, UMPS